RHEA:57288: an N(2)-(1-hydroxy-2-oxopropyl)-guanosine in RNA + H2O = a guanosine in RNA + lactate + H(+)

Left side:
- an N(2)-(1-hydroxy-2-oxopropyl)-guanosine in RNA: GENERIC:14858; reactive part N(2)-(1-hydroxy-2-oxopropyl)-GMP residue (CHEBI:141580)
- H2O [water]: CHEBI:15377; formula H2O, charge 0; SMILES O
Right side:
- a guanosine in RNA: GENERIC:14855; reactive part GMP residue (CHEBI:74269)
- lactate: CHEBI:24996; formula C3H5O3, charge -1; SMILES CC(O)C(=O)[O-]
- H(+) [hydron]: CHEBI:15378; formula H, charge 1; SMILES [H+]
Reaction SMILES (left to right): *O[C@H]1[C@@H](O)[C@H](N2C=NC3=C2N=C(NC(O)C(C)=O)NC3=O)O[C@@H]1COP(*)(=O)[O-].[H]O[H]>>*O[C@H]1[C@@H](O)[C@H](N2C=NC3=C2N=C(N)NC3=O)O[C@@H]1COP(*)(=O)[O-].CC(O)C(=O)[O-].[H+]
Status: approved, chemically balanced.

Enzymes curated in Swiss-Prot (52 proteins, 50 organisms):
- Homo sapiens (Human): PARK7, Parkinson disease protein 7 (Q99497; experimental; PMID:28596309)
- Bos taurus (Bovine): PARK7, Parkinson disease protein 7 homolog (Q5E946; by similarity)
- Chlorocebus aethiops (Green monkey) (Cercopithecus aethiops): PARK7, Parkinson disease protein 7 homolog (Q95LI9; by similarity)
- Danio rerio (Zebrafish) (Brachydanio rerio): park7, Parkinson disease protein 7 homolog (Q5XJ36; by similarity)
- Escherichia coli (strain 55989 / EAEC): hchA, Protein/nucleic acid deglycase HchA (B7L8Y4; by sequence model)
- Escherichia coli (strain ATCC 8739 / DSM 1576 / NBRC 3972 / NCIMB 8545 / WDCM 00012 / Crooks): hchA, Protein/nucleic acid deglycase HchA (B1IZU5; by sequence model)
- Escherichia coli (strain K12 / DH10B): hchA, Protein/nucleic acid deglycase HchA (B1X6B7; by sequence model)
- Escherichia coli (strain K12 / MC4100 / BW2952): hchA, Protein/nucleic acid deglycase HchA (C4ZQN7; by sequence model)
- Escherichia coli (strain K12): hchA, Protein/nucleic acid deglycase 1 (P31658; curator inference; PMID:28596309); yhbO, Protein/nucleic acid deglycase 2 (P45470; curator inference; PMID:28596309); yajL, Protein/nucleic acid deglycase 3 (Q46948; curator inference; PMID:28596309)
- Escherichia coli (strain SE11): hchA, Protein/nucleic acid deglycase HchA (B6I112; by sequence model)
- Escherichia coli (strain SMS-3-5 / SECEC): hchA, Protein/nucleic acid deglycase HchA (B1LQP2; by sequence model)
- Escherichia coli (strain UTI89 / UPEC): hchA, Protein/nucleic acid deglycase HchA (Q1RAH5; by sequence model)
- Escherichia coli O139:H28 (strain E24377A / ETEC): hchA, Protein/nucleic acid deglycase HchA (A7ZN88; by sequence model)
- Escherichia coli O157:H7: hchA, Protein/nucleic acid deglycase HchA (Q8XB78; by sequence model)
- Escherichia coli O157:H7 (strain EC4115 / EHEC): hchA, Protein/nucleic acid deglycase HchA (B5YSJ3; by sequence model)
- Escherichia coli O17:K52:H18 (strain UMN026 / ExPEC): hchA, Protein/nucleic acid deglycase HchA (B7NBV8; by sequence model)
- Escherichia coli O1:K1 / APEC: hchA, Protein/nucleic acid deglycase HchA (A1ACB2; by sequence model)
- Escherichia coli O45:K1 (strain S88 / ExPEC): hchA, Protein/nucleic acid deglycase HchA (B7MCM0; by sequence model)
- Escherichia coli O6:H1 (strain CFT073 / ATCC 700928 / UPEC): hchA, Protein/nucleic acid deglycase HchA (P59331; by sequence model)
- Escherichia coli O6:K15:H31 (strain 536 / UPEC): hchA, Protein/nucleic acid deglycase HchA (Q0TGM8; by sequence model)
- Escherichia coli O7:K1 (strain IAI39 / ExPEC): hchA, Protein/nucleic acid deglycase HchA (B7NRB5; by sequence model)
- Escherichia coli O8 (strain IAI1): hchA, Protein/nucleic acid deglycase HchA (B7M3A5; by sequence model)
- Escherichia coli O81 (strain ED1a): hchA, Protein/nucleic acid deglycase HchA (B7MWF3; by sequence model)
- Escherichia coli O9:H4 (strain HS): hchA, Protein/nucleic acid deglycase HchA (A8A1G6; by sequence model)
- Gallus gallus (Chicken): PARK7, Protein/nucleic acid deglycase DJ-1 (Q8UW59; by similarity)
- Mesocricetus auratus (Golden hamster): PARK7, Parkinson disease protein 7 homolog (Q7TQ35; by similarity)
- Mus musculus (Mouse): Park7, Parkinson disease protein 7 homolog (Q99LX0; by similarity)
- Pseudomonas aeruginosa (strain ATCC 15692 / DSM 22644 / CIP 104116 / JCM 14847 / LMG 12228 / 1C / PRS 101 / PAO1): hchA, Protein/nucleic acid deglycase HchA (Q9I4K0; by sequence model)
- Pseudomonas aeruginosa (strain LESB58): hchA, Protein/nucleic acid deglycase HchA (B7UX51; by sequence model)
- Pseudomonas aeruginosa (strain UCBPP-PA14): hchA, Protein/nucleic acid deglycase HchA (Q02IV5; by sequence model)
- Rattus norvegicus (Rat): Park7, Parkinson disease protein 7 homolog (O88767; by similarity)
- Salmonella typhimurium (strain LT2 / SGSC1412 / ATCC 700720): yajL, Protein/nucleic acid deglycase YajL (P55880; by similarity)
- Shigella boydii serotype 18 (strain CDC 3083-94 / BS512): hchA, Protein/nucleic acid deglycase HchA (B2TWL8; by sequence model)
- Shigella flexneri: hchA, Protein/nucleic acid deglycase HchA (P59332; by sequence model)
- Shigella flexneri serotype 5b (strain 8401): hchA, Protein/nucleic acid deglycase HchA (Q0T3G3; by sequence model)
- Shigella sonnei (strain Ss046): hchA, Protein/nucleic acid deglycase HchA (Q3Z0M5; by sequence model)
- Staphylococcus aureus (strain COL): hchA, Protein/nucleic acid deglycase HchA (Q5HIC4; by sequence model)
- Staphylococcus aureus (strain JH1): hchA, Protein/nucleic acid deglycase HchA (A6TZ28; by sequence model)
- Staphylococcus aureus (strain JH9): hchA, Protein/nucleic acid deglycase HchA (A5IQA5; by sequence model)
- Staphylococcus aureus (strain MRSA252): hchA, Protein/nucleic acid deglycase HchA (Q6GJB7; by sequence model)
- Staphylococcus aureus (strain MSSA476): hchA, Protein/nucleic acid deglycase HchA (Q6GBT6; by sequence model)
- Staphylococcus aureus (strain MW2): hchA, Protein/nucleic acid deglycase HchA (Q8NXY2; by sequence model)
- Staphylococcus aureus (strain Mu3 / ATCC 700698): hchA, Protein/nucleic acid deglycase HchA (A7WYY0; by sequence model)
- Staphylococcus aureus (strain Mu50 / ATCC 700699): hchA, Protein/nucleic acid deglycase HchA (P64312; by sequence model)
- Staphylococcus aureus (strain N315): hchA, Protein/nucleic acid deglycase HchA (P64313; by sequence model)
- Staphylococcus aureus (strain NCTC 8325 / PS 47): hchA, Protein/nucleic acid deglycase HchA (Q2G0M7; by sequence model)
- Staphylococcus aureus (strain Newman): hchA, Protein/nucleic acid deglycase HchA (A6QEK3; by sequence model)
- Staphylococcus aureus (strain USA300 / TCH1516): hchA, Protein/nucleic acid deglycase HchA (A8YZP8; by sequence model)
- Staphylococcus aureus (strain USA300): hchA, Protein/nucleic acid deglycase HchA (Q2FJ89; by sequence model)
- Staphylococcus aureus (strain bovine RF122 / ET3-1): hchA, Protein/nucleic acid deglycase HchA (Q2YSB0; by sequence model)

Literature: PMID:23334546, PMID:28596309
